Causal activity model. Organism: Homo sapiens.

1. protein-macromolecule adaptor activity, enabled by SMDT1 [PMID 32494073]
   input: MICU1 [PMID 32494073]; MCU [PMID 32494073]
   occurs in: mitochondrial inner membrane [PMID 24231807, PMID 27099988]
   part of: calcium import into the mitochondrion [PMID 22925203, PMID 27099988, PMID 27642048]
   directly positively regulates (+) step 2 (MICU1 calcium ion sensor activity) [PMID 32494073]
2. calcium ion sensor activity, enabled by MICU1 [PMID 32494073]
   input: calcium(2+) (located in mitochondrial intermembrane space) [PMID 32494073]
   occurs in: mitochondrial inner membrane [PMID 32494073]
   part of: cellular response to calcium ion (part of calcium import into the mitochondrion) [PMID 32494073]
   directly positively regulates (+) step 5 (MCU calcium channel activity) [PMID 32494073]; step 3 (MICU2 calcium ion sensor activity) [PMID 32494073]
3. calcium ion sensor activity, enabled by MICU2 [PMID 32494073]
   occurs in: mitochondrial inner membrane [PMID 32494073]
   part of: cellular response to calcium ion (part of calcium import into the mitochondrion) [PMID 32494073]
   directly positively regulates (+) step 5 (MCU calcium channel activity) [PMID 32494073]
4. calcium channel inhibitor activity, enabled by MCUB [PMID 31533452]
   input: MCU [PMID 31533452]
   occurs in: mitochondrial inner membrane [PMID 24231807]
   part of: negative regulation of calcium import into the mitochondrion [PMID 31533452]
   directly negatively regulates (-) step 5 (MCU calcium channel activity) [PMID 31533452]
5. calcium channel activity, enabled by MCU [PMID 21685888, PMID 23755363, PMID 24560927]
   calcium(2+) (located in mitochondrial intermembrane space) => calcium(2+) (located in mitochondrial matrix) [PMID 21685888, PMID 23755363, PMID 24560927]
   occurs in: mitochondrial inner membrane [PMID 21685886, PMID 21685888, PMID 23755363]
   part of: calcium import into the mitochondrion [PMID 22925203, PMID 23755363]

Gene products: MCU, MCUB, MICU1, MICU2, SMDT1

Model: MCUB inhibits mitochondrial calcium uptake by the uniplex complex (composed of SMDT1/EMRE, MICU1, MICU2 and MCU) to prevent calcium overload (Human).